Organism: Bos taurus
Type: enzyme
General function: Inorganic ion transport and metabolism
Specific function: Acts as a DIDS-sensitive anion exchanger mediating chloride, sulfate and oxalate transport. May fulfill critical anion exchange functions in male germ line during meiosis and hence may play a role in spermatogenesis. May be involved in a new regulatory pathway linking sulfate transport to RhoGTPase signaling in male germ cells. A critical component of the sperm annulus that is essential for correct sperm tail differentiation and motility and hence male fertility (By similarity).

Associated metabolites:
Sulfate; Oxalic acid

Protein: Testis anion transporter 1 (gene SLC26A8, UniProt A6QNW6, BMDBP01348)